Category: Purinosome
Organism: Homo sapiens
Source: HGNC, mainclass

Members (6):
1. ADSL, ATIC, GART, PAICS, PFAS, PPAT